Organism: Homo sapiens
EC: 1.1.1.38
Location: Mitochondrion matrix
General function: Involved in oxidoreductase activity
Domains: malic (PF00390), Malic_M (PF03949)

## Reactions
reaction R00214 (experimental data)

## Associated metabolites
Pyruvic acid; Magnesium; Manganese; NAD; NADH; NADP; Malic acid; NADPH; Carbon dioxide; Fumaric acid (PMID 17139284, 17016423); Mesoxalic acid (PMID 17139284, 17016423); Hydroxypropanedioic acid (PMID 17139284, 17016423); Oxalacetic acid; Hydrogen Ion

## Pathways
Leigh Syndrome (SMP00196); Primary hyperoxaluria II, PH2 (SMP00558); Pyruvate Decarboxylase E1 Component Deficiency (PDHE1 Deficiency) (SMP00334); Pyruvate Dehydrogenase Complex Deficiency (SMP00212); Pyruvate kinase deficiency (SMP00559); Pyruvate metabolism (map00620); Pyruvate metabolism (map00620)

## Gene Ontology
Biological process: malate metabolic process
Cellular component: mitochondrial matrix; mitochondrion
Function: ion binding; cation binding; metal ion binding; binding; nucleotide binding; catalytic activity; oxidoreductase activity; nad or nadh binding; oxidoreductase activity, acting on ch-oh group of donors; oxidoreductase activity, acting on the ch-oh group of donors, nad or nadp as acceptor; malate dehydrogenase activity; malic enzyme activity
Molecular function: electron carrier activity; NAD binding; metal ion binding; malate dehydrogenase (decarboxylating) activity; malate dehydrogenase (oxaloacetate-decarboxylating) activity
Process: metabolic process; cellular metabolic process; organic acid metabolic process; oxoacid metabolic process; carboxylic acid metabolic process; oxidation reduction; dicarboxylic acid metabolic process; malate metabolic process

## References
PMID 19608861, PMID 12665801, PMID 1993674, PMID 11401430, PMID 10467136, PMID 10700286, PMID 12121650, PMID 12962632

Protein: NAD-dependent malic enzyme, mitochondrial (gene ME2, UniProt P23368, HMDBP00862, locus 18q21); also called Malic enzyme 2, NAD-ME